Coro7 (MGI:MGI:1926135)
GO-CAM causal activity model. Organism: Mus musculus.

Annotated activities:
- Coro7 acts causally upstream of or within establishment of cell polarity [PMID 27143109]
- Coro7 acts causally upstream of or within actin filament organization [PMID 27143109]
- Coro7 acts causally upstream of or within cell migration (happens during wound healing) [PMID 27143109]
- Coro7 acts causally upstream of or within Golgi organization [PMID 27143109]
Other statements:
- Coro7 (located in Golgi apparatus) [PMID 15327992]
- Coro7 (located in membrane) [PMID 15327992]